Possible Homo sapiens genes, matched automatically to the figure's text: BDNF, GRB2, GAB1, PDK1, PTEN
Possible Mus musculus genes, matched automatically to the figure's text: Bdnf, Grb2, Gab1, ras, Pdk1, Eh, Pten

Caption: BDNF binding to the extracellular domain of TrkB induces dimerization and activation of the intracellular tyrosine kinase domain []. This results in autophosphorylation of tyrosine residues that then serve as sites for interaction with adaptor proteins and activation of intracellular signaling cascades, including the Ras- microtubule associated protein kinase (MAPK), phosphatidyl inositol-3 kinase (PI3K)/ serine threonine kinase (Akt), and phospholipase C (PLC)-γ pathways. Phosphorylation of tyrosine 515 of TrkB leads to recruitment of the Src homology 2 domain containing (Shc) adaptor protein, followed by recruitment of Growth factor receptor-bound protein 2 (Grb2) and son of sevenless (SOS) and activation of the Ras-MAPK pathway (right). Shc-Grb2 can also lead to recruitment of Grb2-associated binder-1 (GAB1) and activation of the PI3K-Akt pathway (left). Phosphorylation of the TrkB tyrosine residue 816 results in recruitment of PLCg, which leads to the formation of inositol triphosphate (IP3) and regulation of intracellular Ca2+ and diacylglycerol (DAG), which activates CAMK and protein kinase C (PKC). These pathways control many different aspects of cellular function, including synaptic plasticity, survival, and growth/differentiation. Basic and clinical studies demonstrate that BDNF and components of the Ras-MAPK and PI3K-Akt pathways are decreased by stress and depression, and increased by antidepressant treatments [, , ]. Abbreviations: ERK, extracellular signal regulated kinase; MEK, MAP/ERK kinase; MKP1, MAP kinase phosphatase 1; PDK1, 3-phosphoinositide-dependent protein kinase 1.
Paper: Signaling Pathways Underlying the Pathophysiology and Treatment of Depression: Novel Mechanisms for Rapid-Acting Agents. Ronald S. Duman, et al. Trends Neurosci. ;35(1):47-56. PMC3278537, F2
Pathway figure: Signaling Pathways Underlying the Pathophysiology and Treatment of Depression: Novel Mechanisms for Rapid-Acting Agents
